One subsystem of iECO103_1326, a genome-scale metabolic model of Escherichia coli O103:H2 str. 12009: 10 reactions and 9 genes.

reaction | equation | compartment | EC | gene rule | PMID
Phosphoribosylpyrophosphate synthetase | ATP + Alpha-D-Ribose 5-phosphate ⇌ AMP + H+ + 5-Phospho-alpha-D-ribose 1-diphosphate | cytosol | 2.7.6.1 | prsA [ECO103_1309] | -
ATP phosphoribosyltransferase | ATP + 5-Phospho-alpha-D-ribose 1-diphosphate → Diphosphate + 1-(5-Phosphoribosyl)-ATP | cytosol | 2.4.2.17 | hisG [ECO103_2498] | -
Phosphoribosyl-ATP pyrophosphatase | H2O + 1-(5-Phosphoribosyl)-ATP → H+ + Diphosphate + 1-(5-Phosphoribosyl)-AMP | cytosol | 3.6.1.31 | hisI [ECO103_2505] | -
Phosphoribosyl-AMP cyclohydrolase | H2O + 1-(5-Phosphoribosyl)-AMP → 1-(5-Phosphoribosyl)-5-[(5-phosphoribosylamino)methylideneamino]imidazole-4-carboxamide | cytosol | 3.5.4.19 | hisI [ECO103_2505] | -
1-(5-phosphoribosyl)-5-[(5-phosphoribosylamino)methylideneamino)imidazole-4-carboxamide isomerase | 1-(5-Phosphoribosyl)-5-[(5-phosphoribosylamino)methylideneamino]imidazole-4-carboxamide ⇌ 5-[(5-phospho-1-deoxyribulos-1-ylamino)methylideneamino]-1-(5-phosphoribosyl)imidazole-4-carboxamide | cytosol | 5.3.1.16 | hisA [ECO103_2503] | -
Imidazole-glycerol-3-phosphate synthase | L-Glutamine + 5-[(5-phospho-1-deoxyribulos-1-ylamino)methylideneamino]-1-(5-phosphoribosyl)imidazole-4-carboxamide → 5-Amino-1-(5-Phospho-D-ribosyl)imidazole-4-carboxamide + D-erythro-1-(Imidazol-4-yl)glycerol 3-phosphate + L-Glutamate + H+ | cytosol | 4.1.3.-, 2.4.2.- | hisH [ECO103_2502] and hisF [ECO103_2504] | -
Imidazoleglycerol-phosphate dehydratase | D-erythro-1-(Imidazol-4-yl)glycerol 3-phosphate → H2O + 3-(Imidazol-4-yl)-2-oxopropyl phosphate | cytosol | 4.2.1.19 | hisB [ECO103_2501] | -
Histidinol-phosphate transaminase | L-Glutamate + 3-(Imidazol-4-yl)-2-oxopropyl phosphate → 2-Oxoglutarate + L-Histidinol phosphate | cytosol | 2.6.1.9 | hisC [ECO103_2500] | -
Histidinol-phosphatase | H2O + L-Histidinol phosphate → L-Histidinol + Phosphate | cytosol | 3.1.3.15 | hisB [ECO103_2501] | -
Histidinol dehydrogenase | H2O + L-Histidinol + 2 NAD+ → 3 H+ + L-Histidine + 2 NADH | cytosol | 1.1.1.23 | hisD [ECO103_2499] | -

Genes: hisG, hisD, hisB, hisH, hisF, hisC, hisI, hisA, prsA

Subsystem: Histidine Metabolism